# Hexaprenyl pyrophosphate synthase, mitochondrial (COQ1, YBR003W, UniProt P18900); also called HPS

Organism: Saccharomyces cerevisiae S288C
EC: 2.5.1.-
Location: Mitochondrion inner membrane; Peripheral membrane protein; Matrix side
General function: Involved in isoprenoid biosynthetic process
Specific function: Assembly of polyisoprenoid side chains. The polyprenyl synthase of coenzyme Q biosynthesis catalyzes the formation from isopentenyl diphosphate of all trans-polyprenyl pyrophosphates generally ranging in length of between 6 and 10 isoprene units depending on the species

## Pathways
Terpenoid backbone biosynthesis (PW002485); Terpenoid backbone biosynthesis (ec00900)

## Reactions
Farnesyl pyrophosphate + Isopentenyl pyrophosphate => hexaprenyl diphosphate + Pyrophosphate
pentaprenyl diphosphate + Isopentenyl pyrophosphate => Pyrophosphate + hexaprenyl diphosphate

## Metabolites
Isopentenyl pyrophosphate; Pyrophosphate; Farnesyl pyrophosphate; pentaprenyl diphosphate; hexaprenyl diphosphate

## Gene Ontology
Process: primary metabolic process; lipid metabolic process; cellular lipid metabolic process; isoprenoid metabolic process; isoprenoid biosynthetic process; metabolic process

## References
PMID 2198286, PMID 7813418, PMID 17322287, PMID 8091860, PMID 14562106